MNXR169542: protein N-terminal asparagine amidohydrolase

Reaction: N-terminal L-aspartyl-[protein] (MNXM1090497) + NH4(+) (MNXM729302) = N-terminal L-asparaginyl-[protein] (MNXM1090562) + H2O (WATER)
Not balanced or not checked.
Compounds:
- N-terminal L-aspartyl-[protein] (MNXM1090497; rheaG:12669)
- NH4(+) (MNXM729302; chebi:28938), H4N, charge 1, SMILES [H][N+]([H])([H])[H]
- N-terminal L-asparaginyl-[protein] (MNXM1090562; rheaG:12776)
- H2O (WATER; mnx:WATER), H2O, charge 0, SMILES [H]O[H]
EC numbers: 3.5.1.121 (protein N-terminal asparagine amidohydrolase)

The same reaction in each source database:
- Rhea 50676: N-terminal L-asparaginyl-[protein] + H2O + H(+) = N-terminal L-aspartyl-[protein] + NH4(+)
